Organism: Arabidopsis thaliana
Source: AraCyc 15.0

Steps:
1. 3-dehydroquinate => H2O + 3-dehydroshikimate (EC 4.2.1.10)
   enzyme: dehydroquinate dehydratase, encoded by AT3G06350.1; evidence: author statement, experimental, PMID 16784230
2. 3-dehydroshikimate + NADP+ => 3,5-didehydroshikimate + NADPH + H+
   enzyme: 3-dehydroshikimate dehydrogenase, encoded by AT3G06350.1; evidence: experimental, PMID 21279669
3. 3,5-didehydroshikimate => gallate (spontaneous)

Genes (1): MEE32

Pathway name: gallate biosynthesis

Identifier: PWY-6707
Pathway class: Aromatic Compound Biosynthesis
Evidence: experimental
References: PMID 21279669

Summary:
Gallate is an essential precursor for many plant secondary metabolites, particularly "hydrolyzable tannins such as gallo- and ellagitannins [PMID 11423141]. Both plants and fungi produce high concentrations of gallate [PMID 9325260], while bacteria are known to produce small amounts.

An early intermediate of the shikimate pathway, 3-dehydroshikimate, has been implicated as a potential precursor for gallate synthesis in plants [PMID 15474568]. A careful study has revealed that gallate is formed from 3-dehydroshikimate by the action of shikimate dehydrogenase, a multifunctional enzyme that also catalyzes the reversible reduction of 3-dehydroshikimate to shikimate [PMID 21279669]. In the presence of NADPH the enzyme catalyzes reduction of 3-dehydroshikimate, and in the presence of NADP+ it catalyzes its oxidation to 3,5-didehydroshikimate, an unstable compound that undergoes a spontaeous and rapid rearrangement to gallate.

This observation has been confirmed by several methods. Overexpression of cloned shikimate dehydrogenase from Juglans regia in Nicotiana tabacum resulted in increase of over 500% in the accumulation of gallate. In addition, shikimate dehydrogenase enzymes that were purified from several plants, as well as the bacterium E. coli, were shown to produce gallate in vitro [PMID 21279669].
